Organism: Shigella dysenteriae serotype 1 (strain Sd197)

Sub-pathway: nicotinate D-ribonucleotide from nicotinate
Step 1 of 1: Nicotinate phosphoribosyltransferase, gene pncB (SDY_2326), UniProt Q32E52, EC 6.3.4.21
  5-phospho-alpha-D-ribose 1-diphosphate + nicotinate + ATP + H2O = nicotinate beta-D-ribonucleotide + ADP + phosphate + diphosphate [RHEA:36163]
  Evidence for the pathway: by sequence model

Sub-pathway: deamido-NAD(+) from nicotinate D-ribonucleotide
Step 1 of 1: Probable nicotinate-nucleotide adenylyltransferase, gene nadD (SDY_0561), UniProt Q32IU2, EC 2.7.7.18
  nicotinate beta-D-ribonucleotide + ATP + H(+) = deamido-NAD(+) + diphosphate [RHEA:22860]
  Function: Catalyzes the reversible adenylation of nicotinate mononucleotide (NaMN) to nicotinic acid adenine dinucleotide (NaAD).
  Evidence for the pathway: by sequence model

Sub-pathway: NAD(+) from deamido-NAD(+) (ammonia route)
Step 1 of 1: NH(3)-dependent NAD(+) synthetase, gene nadE (SDY_1540), UniProt Q32G79, EC 6.3.1.5
  deamido-NAD(+) + NH4(+) + ATP = AMP + diphosphate + NAD(+) + H(+) [RHEA:21188]
  Function: Catalyzes the ATP-dependent amidation of deamido-NAD to form NAD. Uses ammonia as a nitrogen source.
  Evidence for the pathway: by sequence model

Sub-pathway: quinolinate from iminoaspartate
Step 1 of 1: Quinolinate synthase, gene nadA (SDY_0694), UniProt Q32IH8, EC 2.5.1.72
  iminosuccinate + dihydroxyacetone phosphate => quinolinate + phosphate + 2 H2O + H(+) [RHEA:25888]
  Cofactors: [4Fe-4S] cluster
  Location: Cytoplasm
  Function: Catalyzes the condensation of iminoaspartate with dihydroxyacetone phosphate to form quinolinate.
  Evidence for the pathway: by sequence model

Pathway: NAD(+) biosynthesis (cofactor biosynthesis) in Shigella dysenteriae serotype 1 (strain Sd197).
